KTN1: innate immunity interactions
Curated in InnateDB. Organism: Homo sapiens.

BNIP3 interacts with KTN1 (physical association). two hybrid, PMID 25416956
KTN1 interacts with CXCR4 (physical association). anti tag coimmunoprecipitation, epithelial cell, embryonic kidney cell line, PMID 17715399